Reactions of EC class 3.1.2 outside named pathways (BKMS-react)

- S-succinylglutathione hydrolase (EC 3.1.2.13); hydroxyacylglutathione hydrolase (EC 3.1.2.6): S-succinylglutathione + H2O = glutathione + succinate
   note: natural substrates
   ids: KEGG R00499; MetaCyc S-SUCCINYLGLUTATHIONE-HYDROLASE-RXN; SABIO-RK 929; BRENDA BR10673
- acetyl-CoA hydrolase (EC 3.1.2.1); palmitoyl-CoA hydrolase (EC 3.1.2.2); succinyl-CoA hydrolase (EC 3.1.2.3): succinyl-CoA + H2O = CoA + succinate
   note: natural substrates
   ids: KEGG R00407; MetaCyc SUCCINYL-COA-HYDROLASE-RXN; SABIO-RK 261; BRENDA BR10675
- palmitoyl-CoA hydrolase (EC 3.1.2.2); acyl-CoA hydrolase (EC 3.1.2.20); choloyl-CoA hydrolase (EC 3.1.2.27); hydroxymethylglutaryl-CoA hydrolase (EC 3.1.2.5): (S)-3-hydroxy-3-methylglutaryl-CoA + H2O = CoA + 3-hydroxy-3-methylglutarate
   note: natural substrates
   ids: KEGG R02083; MetaCyc HYDROXYMETHYLGLUTARYL-COA-HYDROLASE-RXN; SABIO-RK 2093; BRENDA BR10676,BS360786
- glutathione thiolesterase (EC 3.1.2.7): S-acylglutathione + H2O = glutathione + a carboxylate
   note: natural substrates, generic
   ids: KEGG R00547; MetaCyc GLUTATHIONE-THIOESTERASE-RXN; BRENDA BR10677
- hydroxyacylglutathione hydrolase (EC 3.1.2.6): S-(2-hydroxyacyl)glutathione + H2O = glutathione + a 2-hydroxy carboxylate
   note: natural substrates, generic
   ids: KEGG R04090; MetaCyc RXN-7919; BRENDA BR15913
- palmitoyl[protein] hydrolase (EC 3.1.2.22): palmitoyl[protein] + H2O = palmitate + protein
   note: natural substrates, protein
   ids: MetaCyc 3.1.2.22-RXN; BRENDA BR2507
- S-formylglutathione hydrolase (EC 3.1.2.12): 4-methylumbelliferyl acetate + H2O = 4-methylumbelliferone + acetate
   note: natural substrates
   ids: KEGG R04141; MetaCyc 3.1.1.56-RXN; SABIO-RK 3862; BRENDA BR48137
- ADP-dependent short-chain-acyl-CoA hydrolase (EC 3.1.2.18); ADP-dependent medium-chain-acyl-CoA hydrolase (EC 3.1.2.19); palmitoyl-CoA hydrolase (EC 3.1.2.2); acyl-CoA hydrolase (EC 3.1.2.20): an acyl-CoA + H2O = CoA + a carboxylate
   note: general reaction; natural substrates, generic
   ids: KEGG R00383; MetaCyc ACYL-COA-HYDROLASE-RXN; BRENDA BR48145
- fluoroacetyl-CoA thioesterase (EC 3.1.2.29): fluoroacetyl-CoA + H2O = fluoroacetate + CoA
   note: natural substrates
   ids: MetaCyc RXN-11749; BRENDA BR49540
-  (EC 3.1.2); acyl-CoA hydrolase (EC 3.1.2.20); 3,4-hydroxyphenylacetyl-CoA thioesterase (EC 3.1.2.B5): 3,4-dihydroxyphenylacetyl-CoA + H2O = 3,4-dihydroxyphenylacetate + CoA
   note: natural substrates
   ids: MetaCyc RXN0-5065; SABIO-RK 12733; BRENDA BR51133
- S-formylglutathione hydrolase (EC 3.1.2.12); palmitoyl-CoA hydrolase (EC 3.1.2.2); acyl-CoA hydrolase (EC 3.1.2.20): 4-nitrophenyl butyrate + H2O = 4-nitrophenol + butyrate
   note: natural substrates
   ids: MetaCyc RXN-20738; SABIO-RK 9766; BRENDA BS115376
- palmitoyl-CoA hydrolase (EC 3.1.2.2); acyl-CoA hydrolase (EC 3.1.2.20); palmitoyl[protein] hydrolase (EC 3.1.2.22); phenylacetyl-CoA hydrolase (EC 3.1.2.25): myristoyl-CoA + H2O = myristate + CoA
   note: natural substrates
   ids: MetaCyc RXN-9626; SABIO-RK 6583; BRENDA BS12707
- acetyl-CoA hydrolase (EC 3.1.2.1); palmitoyl-CoA hydrolase (EC 3.1.2.2); acyl-CoA hydrolase (EC 3.1.2.20); phenylacetyl-CoA hydrolase (EC 3.1.2.25): decanoyl-CoA + H2O = CoA + decanoate
   note: natural substrates
   ids: MetaCyc RXN-9628; SABIO-RK 6595; BRENDA BS360732
-  (EC 3.1.2); acyl-CoA hydrolase (EC 3.1.2.20); 4-hydroxybenzoyl-CoA thioesterase (EC 3.1.2.23); phenylacetyl-CoA hydrolase (EC 3.1.2.25); 3,4-hydroxyphenylacetyl-CoA thioesterase (EC 3.1.2.B5): phenylacetyl-CoA + H2O = phenylacetate + CoA
   note: natural substrates
   ids: MetaCyc RXN0-7104; SABIO-RK 12738; BRENDA BS364466
- palmitoyl-CoA hydrolase (EC 3.1.2.2): (2E)-2-decenoyl-CoA + H2O = (3R)-3-hydroxydecanoyl-CoA
   note: natural substrates
   ids: MetaCyc RXN-14805; SABIO-RK 9673; BRENDA BS395058
- 2-aminobenzoylacetyl-CoA thioesterase (EC 3.1.2.32): cysteamine S-phosphate + H2O = cysteamine + phosphate
   note: natural substrates
   ids: MetaCyc RXN-14514; BRENDA BS73565
- citrate-lyase deacetylase (EC 3.1.2.16): acetyl-[citrate (pro-3S)-lyase] + H2O = holo-[citrate (pro-3S)-lyase] + acetate
   note: natural substrates, protein
   ids: KEGG R04450; BRENDA BR47931
- palmitoyl-CoA hydrolase (EC 3.1.2.2); acyl-CoA hydrolase (EC 3.1.2.20): 4,8-dimethylnonanoyl-CoA + H2O = CoA + 4,8-dimethylnonanoate
   note: natural substrates
   ids: SABIO-RK 6614; BRENDA BS360783
- 4-hydroxybenzoyl-CoA thioesterase (EC 3.1.2.23): 4-fluorobenzoyl-CoA + H2O = 4-fluorobenzoate + CoA
   note: natural substrates
   ids: SABIO-RK 15492; BRENDA BS390802
- palmitoyl[protein] hydrolase (EC 3.1.2.22): Hexadecanoic acid + Protein <=> Palmitoyl-protein + H2O
   note: thioester-specific (see R08602); natural substrates, protein
   ids: KEGG R01705
- palmitoyl[protein] hydrolase (EC 3.1.2.22): S-Palmitoylprotein + H2O <=> Hexadecanoic acid + [Protein]-L-cysteine
   note: natural substrates, protein
   ids: KEGG R08602
- dihydromonacolin L-[lovastatin nonaketide synthase] thioesterase (EC 3.1.2.31): Dihydromonacolin L-[acyl-carrier protein] + H2O <=> Acyl-carrier protein + Dihydromonacolin L acid
   note: natural substrates, generic, protein
   ids: 
- oleoyl-[acyl-carrier-protein] hydrolase (EC 3.1.2.14); dodecanoyl-[acyl-carrier-protein] hydrolase (EC 3.1.2.21): Long-chain acyl-[acyl-carrier protein] + H2O <=> Acyl-carrier protein + Long-chain fatty acid
   note: natural substrates, protein
   ids: 
- ADP-dependent short-chain-acyl-CoA hydrolase (EC 3.1.2.18): short-chain fatty acyl-CoA + H2O = short-chain carboxylate + coenzyme A + H+
   note: natural substrates, generic
   ids: MetaCyc 3.1.2.18-RXN
- ADP-dependent medium-chain-acyl-CoA hydrolase (EC 3.1.2.19): medium-chain fatty acyl-CoA + H2O = medium chain fatty acid + coenzyme A + H+
   note: natural substrates, generic
   ids: MetaCyc 3.1.2.19-RXN
-  (EC 3.1.2): crotonobetainyl-CoA + H2O = coenzyme A + crotonobetaine + H+
   note: natural substrates
   ids: MetaCyc CROTCOALIG-RXN
-  (EC 3.1.2): (S)-carnitinyl-CoA + H2O = D-carnitine + coenzyme A + H+
   note: natural substrates
   ids: MetaCyc DCARNCOALIG-RXN
-  (EC 3.1.2): 3-oxomyristoyl-CoA + H2O = 3-oxo-myristate + coenzyme A + H+
   note: natural substrates
   ids: MetaCyc RXN-11668
- oleoyl-[acyl-carrier-protein] hydrolase (EC 3.1.2.14): dihomo gamma linolenoyl [acp] + H2O = di-homo-gamma-linolenate + soluble [acyl-carrier protein] + H+
   note: natural substrates, generic, protein
   ids: MetaCyc RXN-12973
- oleoyl-[acyl-carrier-protein] hydrolase (EC 3.1.2.14): docosapentaenoyl [acp] + H2O = (7Z,10Z,13Z,16Z,19Z)-docosa-7,10,13,16,19-pentenoate + soluble [acyl-carrier protein] + H+
   note: natural substrates, generic, protein
   ids: MetaCyc RXN-13011
-  (EC 3.1.2.M2): C32-mycoketide-CoA + H2O = C32-mycoketide + coenzyme A
   note: natural substrates
   ids: MetaCyc RXN-17207
-  (EC 3.1.2.M1): C30-mycocerosyl-[mycocerosate synthase] + H2O = C30 mycocerosate + holo-[mycocerosate synthase] + H+
   note: natural substrates, protein
   ids: MetaCyc RXN-17250
-  (EC 3.1.2.M3): C27-mycolipanoyl-[mycolipanoate synthase] + H2O = C27-mycolipanoate + holo mycolipanoate synthase + H+
   note: natural substrates, protein
   ids: MetaCyc RXN-17255
-  (EC 3.1.2.M1): C32-carboxyphthiodiolenone-[(phenol)carboxyphthiodiolenone synthase] + H2O = C32-carboxyphthiodiolenone + holo-[(phenol)carboxyphthiodiolenone synthase] + H+
   note: natural substrates, protein
   ids: MetaCyc RXN-17267
-  (EC 3.1.2): 3-oxoacyl-[acp] + H2O = 3-oxoacid + soluble [acyl-carrier protein] + H+
   note: natural substrates, generic, protein
   ids: MetaCyc RXN-17836
-  (EC 3.1.2): triacontanoyl-CoA + H2O = triacontanoate + coenzyme A + H+
   note: natural substrates
   ids: MetaCyc RXN-20355
- oleoyl-[acyl-carrier-protein] hydrolase (EC 3.1.2.14): medium-chain fatty acyl-[acp] + H2O = soluble [acyl-carrier protein] + medium chain fatty acid + H+
   note: natural substrates, generic, protein
   ids: MetaCyc RXN-21818
-  (EC 3.1.2): 2-hydroxycyclohepta-1,4,6-triene-1-carboxyl-CoA + H2O = 2-hydroxycyclohepta-1,4,6-triene-1-carboxylate + coenzyme A + H+
   note: natural substrates
   ids: MetaCyc RXN0-7103
- 4-hydroxybenzoyl-CoA thioesterase (EC 3.1.2.23): 2-fluorobenzoyl-CoA + H2O = 2-fluorobenzoate + CoA
   note: natural substrates
   ids: BRENDA BS398640
- 4-hydroxybenzoyl-CoA thioesterase (EC 3.1.2.23): 2-methylbenzoyl-CoA + H2O = 2-methylbenzoate + CoA
   note: natural substrates
   ids: BRENDA BS398649
- 4-hydroxybenzoyl-CoA thioesterase (EC 3.1.2.23): 2-aminobenzoyl-CoA + H2O = 2-aminobenzoate + CoA
   note: natural substrates
   ids: BRENDA BS398635
- acyl-CoA hydrolase (EC 3.1.2.20): 8-methyl-nonanoyl-CoA + H2O = 8-methylnonanoate + CoA
   note: natural substrates
   ids: BRENDA BS380456
- choloyl-CoA hydrolase (EC 3.1.2.27): trihydroxycoprostanoyl-CoA + H2O = trihydroxycoprostanate + CoA
   note: natural substrates
   ids: BRENDA BS375330
- hydroxyacylglutathione hydrolase (EC 3.1.2.6): S-glycolyltrypanothione + H2O = glycolate + trypanothione
   note: natural substrates
   ids: BRENDA BS399015
- hydroxyacylglutathione hydrolase (EC 3.1.2.6): S-hydroxyglutaryltrypanothione + H2O = hydroxyglutarate + trypanothione + 2 H+
   note: natural substrates
   ids: BRENDA BS399016
- hydroxyacylglutathione hydrolase (EC 3.1.2.6): S-acetyltrypanothione + H2O = acetate + trypanothione
   note: natural substrates
   ids: BRENDA BS399011
- hydroxyacylglutathione hydrolase (EC 3.1.2.6): S-propionyltrypanothione + H2O = propionate + trypanothione + H+
   note: natural substrates
   ids: BRENDA BS399022
- dihydromonacolin L-[lovastatin nonaketide synthase] thioesterase (EC 3.1.2.31): dihydromonacolin L-[lovastatin nonaketide synthase] + H2O = holo-[lovastatin nonaketide synthase] + dihydromonacolin L acid
   note: natural substrates, protein
   ids: BRENDA BR51306
- hydroxyacylglutathione hydrolase (EC 3.1.2.6): S-bis-lactoyltrypanothione + 2 H2O = 2 D-lactate + trypanothione
   note: natural substrates
   ids: BRENDA BS399013
- 4-hydroxybenzoyl-CoA thioesterase (EC 3.1.2.23): 2,3-dihydro-2,3-dihydroxybenzoyl-CoA + H2O = 2,3-dihydro-2,3-dihydroxybenzoate + CoA
   note: natural substrates
   ids: BRENDA BS398654